MNXR187510: reaction in the MetaNetX namespace

Reaction: a 4-(hydroxymethyl)-3-(5-alkanoyl)-5H-furan-2-one (MNXM743808) + H2O (WATER) = a 3-hydroxy-2-oxopropyl 3-oxoalkanoate (MNXM743810)
Not balanced or not checked.
Compounds:
- a 4-(hydroxymethyl)-3-(5-alkanoyl)-5H-furan-2-one (MNXM743808; metacycM:CPD-19940), C7H7O4*, charge 0, SMILES [*]CC(=O)C1=C(CO)COC1=O
- H2O (WATER; mnx:WATER), H2O, charge 0, SMILES [H]O[H]
- a 3-hydroxy-2-oxopropyl 3-oxoalkanoate (MNXM743810; metacycM:CPD-19942), C7H9O5*, charge 0, SMILES [*]CC(=O)CC(=O)OCC(=O)CO

The same reaction in each source database:
- MetaCyc RXN-18652: a 3-hydroxy-2-oxopropyl 3-oxoalkanoate => a 4-(hydroxymethyl)-3-(5-alkanoyl)-5H-furan-2-one + H2O
- ModelSEED rxn47558: CPD-19942 = H2O + CPD-19940
